MNXR100745: 3-hydroxyacyl-CoA dehydrogenase (3-hydroxyacyl-CoA dehydrogenase (3-oxovaleryl-CoA))

Reaction: NADH + 3-Ocopentanoyl-CoA = 3-Hydroxypentoyl-CoA + NAD(+)
Not balanced or not checked.
Compounds:
- NADH (MNXM10; chebi:57945), C21H27N7O14P2, charge -2, SMILES NC(=O)C1=CN([C@@H]2O[C@H](COP(=O)([O-])OP(=O)([O-])OC[C@H]3O[C@@H](N4C=NC5=C4N=CN=C5N)[C@H](O)[C@@H]3O)[C@@H](O)[C@H]2O)C=CC1
- 3-Ocopentanoyl-CoA (MNXM147794; biggM:3optcoa)
- 3-Hydroxypentoyl-CoA (MNXM147789; biggM:3hptcoa)
- NAD(+) (MNXM8; chebi:57540), C21H26N7O14P2, charge -1, SMILES NC(=O)C1=CC=C[N+]([C@@H]2O[C@H](COP(=O)([O-])OP(=O)([O-])OC[C@H]3O[C@@H](N4C=NC5=C4N=CN=C5N)[C@H](O)[C@@H]3O)[C@@H](O)[C@H]2O)=C1

The same reaction in each source database:
- BiGG HVCD (3-hydroxyacyl-CoA dehydrogenase (3-hydroxyacyl-CoA dehydrogenase (3-oxovaleryl-CoA))): Nicotinamide adenine dinucleotide + 3-Hydroxypentoyl-CoA = H+ + Nicotinamide adenine dinucleotide - reduced + 3-Ocopentanoyl-CoA
